Curated chemical-gene interactions, Comparative Toxicogenomics Database
Organism: organism not stated

The compound results in decreased activity of protein:
- MTOR (PMID 22297110)

Compound: omipalisib (MeSH C561454)
